Relations of Homo sapiens VAMP2 in Comparative Toxicogenomics Database, through Pathway Commons
Pathway Commons computed the links between genes from records about chemicals. Many just mean that two genes share a chemical or a treatment in the cited papers.

VAMP2 has its expression controlled by FGF2 [PMID 37664457]; PPARA [PMID 19710929].
VAMP2 is affected by 2,3,7,8-tetrachlorodibenzodioxine [PMID 21570461, 22574217, 24680724]; 4,4'-sulfonyldiphenol [PMID 34186270]; Bisphenol B [PMID 34186270]; FR900359 [PMID 37730182]; N(alpha)-methyl-L-tryptophan [PMID 31054353]; Resveratrol [PMID 23557933]; Vincristine [PMID 23649840]; benzo[a]pyrene [PMID 27901495]; bis(2-ethylhexyl) phthalate [PMID 31163220]; bisphenol A [PMID 28739533, 31601247, 34186270]; bisphenol F [PMID 34186270]; cadmium atom [PMID 35301059]; cisplatin [PMID 27392435]; cobalt dichloride [PMID 19320972, 19376846]; diazinon [PMID 22964155]; dicrotophos [PMID 28302478]; doxorubicin [PMID 29803840]; fulvestrant [PMID 31601247]; ivermectin [PMID 32959892]; lead(0) [PMID 28903495]; leflunomide [PMID 28988120]; methylparaben [PMID 31745603]; pirinixic acid [PMID 19710929]; testosterone [PMID 33359661]; urethane [PMID 28818685].
VAMP2 is affected by zoledronic acid [PMID 28871336].